Compound: Trilobolide
KEGG compound C09563

Properties
Formula: C27H38O10
Exact mass: 522.2465
Mol weight: 522.58

Classification
Phytochemical compounds > Terpenoids > Sesquiterpenoids (C15) > Guaianolide

Cross-references
CAS: 50657-07-3
PubChem: 11754
ChEBI: 9724
KNApSAcK: C00003377
J-GLOBAL: J10.239C
